SLC6A3 (solute carrier family 6 (neurotransmitter transporter, dopamine), member 3)
Signalling relations curated in SPIKE. Organism: Homo sapiens.

- Upstream: SP1 activates (+) SLC6A3 by transcription regulation [Wang 2005, PMID 15816870]
- Interacts with: TGFB1I1 (IP) [PMID 16713569]; PICK1 [PMID 11343649]; DRD2 [PMID 17380124]